Reactions with no subsystem in Corynebacterium glutamicum ATCC 13032 (part 1 of 5)
Subsystem of iCBG21FR (BioModels MODEL2102050001), a genome-scale metabolic model of Corynebacterium glutamicum ATCC 13032. It holds 667 reactions and 241 genes.

- 2-Hydroxyhepta-2-4-dienedioate + H2O -> 4-Hydroxy-2-ketopimelate in the cytosol. 2hh24dd hydratase, no gene assigned.
- 4-Hydroxy-2-ketopimelate -> Pyruvate + Succinic semialdehyde in the cytosol. 4h2kpi Lyase (EC 4.1.2.52), no gene assigned.
- L-Alanine + 2-Oxoglutarate <-> L-Glutamate + Pyruvate in the cytosol. L-alanine transaminase (EC 2.6.1.2), encoded by lcl_NC_006958_1_prot_WP_011014123_1_1070.
- L-Glutamate + ATP -> ADP + L-Glutamate 5-phosphate in the cytosol. Glutamate 5-kinase (EC 2.7.2.11), encoded by lcl_NC_006958_1_prot_WP_003859315_1_2239.
- L-Glutamate + NADP+ + H2O <-> 2-Oxoglutarate + Ammonium + NADPH + H+ in the cytosol. Glutamate dehydrogenase (NADP) (EC 1.4.1.4, 1.4.1.13, 1.4.1.3), encoded by lcl_NC_006958_1_prot_WP_003856385_1_1972.
- 2-Oxoglutarate + Lipoamide + H+ <-> CO2 + S Succinyldihydrolipoamide in the cytosol. Oxoglutarate dehydrogenase (lipoamide) (EC 1.2.4.2), no gene assigned.
- 2-Oxoglutarate + NAD+ + CoA -> NADH + CO2 + Succinyl-CoA in the cytosol. 2-Oxogluterate dehydrogenase (EC 2.3.1.61, 1.2.1.52, 1.8.1.4, 1.2.4.2), encoded by lcl_NC_006958_1_prot_WP_042383473_1_2879.
- 3-Oxoadipate + Succinyl-CoA -> 3-Oxoadipyl-CoA + Succinate in the cytosol. 3-oxoadipate CoA-transferase (EC 2.8.3.6), no gene assigned.
- Succinyl-CoA + 3-Methylbutanoic acid <-> Isovaleryl-CoA + Succinate in the cytosol. 3-oxoacid CoA-transferase (Succinyl-CoA: 3-methylbutanoate), no gene assigned.
- 4-Methyl-2-oxopentanoate + Ferredoxin (oxidized form 4:2) + CoA <-> Ferredoxin (reduced form 4:2) + H+ + CO2 + Isovaleryl-CoA in the cytosol. 4-methyl-2-oxopentaoate dehydrogenase (ferredoxin), no gene assigned.
- Ferredoxin (reduced form 4:2) + FADH2 + 2 NAD+ <-> 2 NADH + Ferredoxin (oxidized form 4:2) + FAD in the cytosol. NAD:FAD oxidoreductase, encoded by lcl_NC_006958_1_prot_WP_011014219_1_1195 or (lcl_NC_006958_1_prot_WP_011014218_1_1194 and lcl_NC_006958_1_prot_WP_011014219_1_1195).
- Ferredoxin (oxidized form 4:2) + CoA + 3-Methyl-2-oxobutanoate <-> Isobutyryl-CoA + Ferredoxin (reduced form 4:2) + CO2 + H+ in the cytosol. 3-methyl-2-oxobutanoate dehydrogenase (ferredoxin), no gene assigned.
- Ferredoxin (oxidized form 4:2) + (S)-3-Methyl-2-oxopentanoate + CoA <-> 2-Methylbutanoyl-CoA + Ferredoxin (reduced form 4:2) + CO2 + H+ in the cytosol. 3-methyl-2-oxopentanoate dehydrogenase (ferredoxin), no gene assigned.
- Succinate + Menaquinone 8 -> Fumarate + Menaquinol 8 in the cytosol. Succinate dehydrogenase (irreversible), encoded by WP_011013606.1 and WP_011013607.1.
- N6-(1,2-Dicarboxyethyl)-AMP <-> Fumarate + AMP in the cytosol. Adenylsuccinate lyase (EC 4.3.2.2), encoded by lcl_NC_006958_1_prot_WP_011015238_1_2477.
- (S)-2-[5-Amino-1-(5-phospho-D-ribosyl)imidazole-4-carboxamido]succinate <-> Fumarate + 5-Amino-1-(5-Phospho-D-ribosyl)imidazole-4-carboxamide in the cytosol. Adenylosuccinate lyase (EC 4.3.2.2), encoded by lcl_NC_006958_1_prot_WP_011015238_1_2477.
- (S)-Dihydroorotate + Fumarate -> Orotate + Succinate in the cytosol. Fumarate dependent DHORD (EC 1.3.98.1), no gene assigned.
- Fumarate + Menaquinol 8 -> Succinate + Menaquinone 8 in the cytosol. Fumarate reductase, no gene assigned.
- L-Aspartate + Menaquinone 8 -> H+ + Iminoaspartate + Menaquinol 8 in the cytosol. L-aspartate oxidase, no gene assigned.
- Menaquinol 8 [cytosol] + 0.5 O2 [cytosol] + 2 H+ [cytosol] -> Menaquinone 8 [cytosol] + 2 H+ [periplasm] + H2O [cytosol]. Cytochrome oxidase bd (menaquinol-8: 2 protons) (periplasm), encoded by lcl_NC_006958_1_prot_WP_011265869_1_1970.
- Menaquinone 8 + FADH2 -> Menaquinol 8 + FAD in the cytosol. Menaquinone:FAD oxidoreductase, encoded by lcl_NC_006958_1_prot_WP_011014219_1_1195 or (lcl_NC_006958_1_prot_WP_011014218_1_1194 and lcl_NC_006958_1_prot_WP_011014219_1_1195).
- 0.139553 UTP + 0.000215957 Thiamine diphosphate + 0.148832 L-Methionine + 0.0550478 L-Tryptophan + 0.436303 L-Leucine + 0.254849 L-Glutamine + 0.000215957 10-Formyltetrahydrofolate + 0.59329 Glycine + 0.000215957 S-Adenosyl-L-methionine + 0.0917461 L-Histidine + 0.179414 L-Phenylalanine + 52.4155 ATP + 0.233442 L-Aspartate + 0.000215957 Pyridoxal 5'-phosphate + 0.0968419 Undecaprenyl-diphospho-N-acetylmuramoyl-(N-acetylglucosamine)-L-ala-D-glu-meso-2,6-diaminopimeloyl-D-ala-D-ala + 0.133541 L-Tyrosine + 0.129292 CTP + 9.68419e-05 Menaquinol 8 + 0.0886878 L-Cysteine + 0.286451 L-Arginine + 0.497466 L-Alanine + 0.214074 L-Proline + 0.332324 L-Lysine + 0.000215957 5,6,7,8-Tetrahydrofolate + 0.281354 L-Isoleucine + 0.208977 L-Serine + 0.000215957 FAD + 0.409798 L-Valine + 0.233442 L-Asparagine + 0.245675 L-Threonine + 0.000215957 Riboflavin + 0.000215957 5,10-Methylenetetrahydrofolate + 0.208303 GTP + 47.0666 H2O + 0.0114583 DATP + 0.0117989 DTTP + 0.0144799 DCTP + 0.0127141 DGTP + 0.00328179 NAD+ + 0.0032768 NADH + 0.00284729 CoA + 0.00293621 NADP+ + 0.00293222 NADPH + 0.00629745 AMP + 0.0148775 L-Glutamate + 0.024972 Pyruvate + 0.120515 Ammonium + 2.15679 H+ + 0.09456 Sodium + 0.0613182 Chloride + 0.0389276 Fe2+ + 0.0226302 Sulfate + 0.0556012 Potassium + 0.0342101 Cu2+ + 0.0542421 Calcium + 0.089443 Magnesium + 0.0395703 Mn2+ + 0.0370385 Nickel + 0.0332357 Zinc + 0.0389276 Fe3+ -> 52.242 Phosphate + 52.2462 ADP + 0.749462 Diphosphate in the cytosol. Growth, no gene assigned.
- 0.5 O2 [cytosol] + 6 H+ [cytosol] + Menaquinol 8 [cytosol] -> H2O [cytosol] + 6 H+ [periplasm] + Menaquinone 8 [cytosol]. Cytochrome-bc1-aa3-oxidase, no gene assigned.
- NADH + Menaquinone 8 + H+ -> Menaquinol 8 + NAD+ in the cytosol. NADH dehydrogenase (menaquinone-8 & 0 protons), encoded by lcl_NC_006958_1_prot_WP_011013521_1_267 and lcl_NC_006958_1_prot_WP_011015337_1_2604.
- Menaquinone 8 [cytosol] + 3 H+ [cytosol] + NADH [cytosol] -> NAD+ [cytosol] + Menaquinol 8 [cytosol] + 2 H+ [extracellular space]. NADH dehydrogenase (menaquinone-8 & 2 protons) (EC 1.6.5.3), encoded by lcl_NC_006958_1_prot_WP_011013521_1_267 and lcl_NC_006958_1_prot_WP_011015337_1_2604.
- H+ + NADPH + Menaquinone 8 -> NADP+ + Menaquinol 8 in the cytosol. NADPH Quinone Reductase (Ubiquinone-8), encoded by lcl_NC_006958_1_prot_WP_020948586_1_1527.
- Glycerol 3-phosphate + Menaquinone 8 -> Dihydroxyacetone phosphate + Menaquinol 8 in the cytosol. Glycerol-3-phosphate dehydrogenase (ubiquinone-8), no gene assigned.
- Dihydroxyacetone phosphate -> Methylglyoxal + Phosphate in the cytosol. Methylglyoxal synthase (EC 4.2.3.3), spontaneous (no gene).
- H+ + Methylglyoxal + NADPH -> Acetol + NADP+ in the cytosol. Aldose reductase (methylglyoxal) (EC 1.1.1.-), encoded by lcl_NC_006958_1_prot_WP_011013705_1_507 or lcl_NC_006958_1_prot_WP_011014239_1_1225 or lcl_NC_006958_1_prot_WP_011265932_1_2242.
- (R)-S-Lactoylglutathione <-> Methylglyoxal + Reduced glutathione in the cytosol. Glyoxalase I; Ni-dependent (EC 4.4.1.5), no gene assigned.
- Glutaredoxin (oxidized) + 2 Reduced glutathione -> Glutaredoxin (reduced) + Oxidized glutathione in the cytosol. Glutaredoxin reductase (EC 1.8.4.2), no gene assigned.
- H+ + Oxidized glutathione + NADPH <-> 2 Reduced glutathione + NADP+ in the cytosol. Glutathione oxidoreductase (EC 1.8.1.7), encoded by lcl_NC_006958_1_prot_WP_011014816_1_1901 or lcl_NC_006958_1_prot_WP_042383473_1_2879.
- ATP [cytosol] + H2O [cytosol] + Reduced glutathione [cytosol] -> H+ [cytosol] + Reduced glutathione [periplasm] + ADP [cytosol] + Phosphate [cytosol]. Glutathione export via ABC system (cytoplasm to periplasm), encoded by lcl_NC_006958_1_prot_WP_011014424_1_1484 or (lcl_NC_006958_1_prot_WP_011014865_1_1971 and lcl_NC_006958_1_prot_WP_011265869_1_1970).
- 2 Mycothiol (reduced) + Oxidized glutathione <-> Mycothiol (oxidized - dimer) + 2 Reduced glutathione in the cytosol. MYCTR2, encoded by lcl_NC_006958_1_prot_WP_011014816_1_1901.
- S-Sulfo-L-cysteine + 2 Reduced glutathione <-> Oxidized glutathione + L-Cysteine + H+ + Sulfite in the cytosol. SCYSSL_1, no gene assigned.
- ATP + L-Cysteine + 1D-myo-inositol 2-deoxy-D-glucopyranoside -> AMP + Cys-1D-myo-inositol 2-deoxy-D-glucopyranoside + 2 H+ + Diphosphate in the cytosol. Cys-1D-myo-inositol 2-deoxy-D-glucopyranoside synthase, encoded by lcl_NC_006958_1_prot_WP_011014417_1_1474.
- Cys-1D-myo-inositol 2-deoxy-D-glucopyranoside + Acetyl-CoA -> Mycothiol (reduced) + CoA in the cytosol. Mycothiol synthase, encoded by lcl_NC_006958_1_prot_WP_011015225_1_2455.
- Mycothiol (reduced) + Bimane -> Bimane conjugated mycothiol (mtb) + 2 H+ in the cytosol. BMNMSHS, no gene assigned.
- Bimane conjugated mycothiol (mtb) + H2O -> 1D-myo-inositol 2-deoxy-D-glucopyranoside + Acetyl-cystine-bimane in the cytosol. MSHAMID, encoded by lcl_NC_006958_1_prot_WP_011014030_1_960.
- Acetyl-cystine-bimane [cytosol] <-> Acetyl-cystine-bimane [extracellular space]. ACYSBMNt, no gene assigned.
- 2 Mycothiol (reduced) + NADP+ <-> Mycothiol (oxidized - dimer) + H+ + NADPH in the cytosol. MYCTR, encoded by lcl_NC_006958_1_prot_WP_011014816_1_1901.
- ATP [cytosol] + L-Cysteine [cytosol] + H2O [cytosol] -> L-Cysteine [periplasm] + Phosphate [cytosol] + H+ [cytosol] + ADP [cytosol]. L-cysteine export via ABC system (cytoplasm to periplasm) (EC 3.6.3.21), encoded by lcl_NC_006958_1_prot_WP_011014424_1_1484 or (lcl_NC_006958_1_prot_WP_011014865_1_1971 and lcl_NC_006958_1_prot_WP_011265869_1_1970).
- ATP [cytosol] + L-Cysteine [periplasm] + H2O [cytosol] -> L-Cysteine [cytosol] + Phosphate [cytosol] + H+ [cytosol] + ADP [cytosol]. L-cysteine uptake via ABC system (periplasm) (EC 3.6.3.21), encoded by lcl_NC_006958_1_prot_WP_003857536_1_1910.
- L-Cysteine + SufSE sulfur acceptor complex -> L-Alanine + SufSE with bound sulfur in the cytosol. SUF Cysteine desulfuration, no gene assigned.
- L-Alanine [extracellular space] + H+ [extracellular space] <-> L-Alanine [cytosol] + H+ [cytosol]. L alanine reversible transport via proton symport, encoded by lcl_NC_006958_1_prot_WP_003863416_1_205 or lcl_NC_006958_1_prot_WP_080558826_1_458.
- ATP + SufBCD scaffold complex + SufSE with bound sulfur + [2Fe-1S] desulfurated iron-sulfur cluster + H2O -> SufBCD with bound [2Fe-2S] cluster + SufSE sulfur acceptor complex + Phosphate + 5 H+ + ADP in the cytosol. SUF [2Fe-2S] regeneration, encoded by lcl_NC_006958_1_prot_WP_003856078_1_1518 or (lcl_NC_006958_1_prot_WP_003856078_1_1518 and lcl_NC_006958_1_prot_WP_011014448_1_1519) or (lcl_NC_006958_1_prot_WP_003856078_1_1518 and lcl_NC_006958_1_prot_WP_003862284_1_1520 and lcl_NC_006958_1_prot_WP_011014448_1_1519).
- ATP + SufBCD with bound [2Fe-2S] cluster + FADH2 + 2 Fe2+ + H2O + 2 SufSE with bound sulfur -> 7 H+ + 2 SufSE sulfur acceptor complex + SufBCD with two bound [2Fe-2S] clusters + ADP + FAD + Phosphate in the cytosol. SUF [2Fe-2S] Synthesis II, encoded by lcl_NC_006958_1_prot_WP_003856078_1_1518 or (lcl_NC_006958_1_prot_WP_003856078_1_1518 and lcl_NC_006958_1_prot_WP_011014448_1_1519) or (lcl_NC_006958_1_prot_WP_003856078_1_1518 and lcl_NC_006958_1_prot_WP_003862284_1_1520 and lcl_NC_006958_1_prot_WP_011014448_1_1519).
- 2 H+ + FADH2 + SufBCD with two bound [2Fe-2S] clusters -> SufBCD with bound [4Fe-4S] cluster + FAD in the cytosol. SUF [4Fe-4S] Reduction, encoded by lcl_NC_006958_1_prot_WP_003856078_1_1518 or (lcl_NC_006958_1_prot_WP_003856078_1_1518 and lcl_NC_006958_1_prot_WP_011014448_1_1519) or (lcl_NC_006958_1_prot_WP_003856078_1_1518 and lcl_NC_006958_1_prot_WP_003862284_1_1520 and lcl_NC_006958_1_prot_WP_011014448_1_1519).
- SufBCD with bound [4Fe-4S] cluster + 4 H+ -> SufBCD scaffold complex + [4Fe-4S] iron-sulfur cluster in the cytosol. SUF [4Fe-4S] Transfer, encoded by lcl_NC_006958_1_prot_WP_003856078_1_1518 and lcl_NC_006958_1_prot_WP_003862284_1_1520 and lcl_NC_006958_1_prot_WP_011014448_1_1519.
- 4 H+ + SufBCD with bound [2Fe-2S] cluster -> SufBCD scaffold complex + [2Fe-2S] iron-sulfur cluster in the cytosol. SUF [2Fe-2S] Transfer, encoded by lcl_NC_006958_1_prot_WP_003856078_1_1518 and lcl_NC_006958_1_prot_WP_003862284_1_1520 and lcl_NC_006958_1_prot_WP_011014448_1_1519.
- S-Adenosyl-L-methionine + Dethiobiotin + [2Fe-2S] iron-sulfur cluster -> Biotin + 5'-Deoxyadenosine + [2Fe-1S] desulfurated iron-sulfur cluster + H+ + L-Methionine in the cytosol. Biotin synthase, no gene assigned.
- 5'-Deoxyadenosine + H2O -> Adenine + 5'-deoxyribose in the cytosol. 5'-deoxyadenosine nuclosidase, no gene assigned.
- Adenine [periplasm] + H+ [periplasm] <-> Adenine [cytosol] + H+ [cytosol]. Adenine transport via proton symport (reversible) (periplasm), encoded by lcl_NC_006958_1_prot_WP_011265630_1_801.
- Hydrogen peroxide + L-Methionine -> H2O + L-Methionine Sulfoxide in the cytosol. Methionine oxidation (spontaneous), spontaneous (no gene).
- L-Methionine Sulfoxide + Reduced thioredoxin -> Oxidized thioredoxin + L-Methionine + H2O in the cytosol. L-methionine-S-oxide reductase (EC 1.8.4.13, 1.8.4.14), encoded by lcl_NC_006958_1_prot_WP_003861174_1_2844 or lcl_NC_006958_1_prot_WP_011015498_1_2793 or (lcl_NC_006958_1_prot_WP_003861174_1_2844 and lcl_NC_006958_1_prot_WP_011015498_1_2793).
- Hydrogen peroxide + L-Methionine -> H2O + L-methionine-R-sulfoxide in the cytosol. Methionine oxidation 2 (spontaneous), spontaneous (no gene).
- L-methionine-R-sulfoxide + Reduced thioredoxin -> H2O + L-Methionine + Oxidized thioredoxin in the cytosol. L-methionine-R-sulfoxide reductase (EC 1.8.4.14), encoded by lcl_NC_006958_1_prot_WP_003857328_1_1797 or lcl_NC_006958_1_prot_WP_003861174_1_2844.
- O-Succinyl-L-homoserine + L-Cysteine -> H+ + L Cystathionine + Succinate in the cytosol. SHSL1_1, no gene assigned.
- L-Cysteine + O Acetyl L homoserine <-> Acetate + H+ + L-Cystathionine in the cytosol. CGS_c, encoded by G_lcl_NC_006958_1_prot_WP_011015127_1_2323.
- Acetate [periplasm] + H+ [periplasm] <-> Acetate [cytosol] + H+ [cytosol]. Acetate reversible transport via proton symport (periplasm), encoded by lcl_NC_006958_1_prot_WP_011013917_1_810.
- Sodium [periplasm] + Acetate [periplasm] <-> Sodium [cytosol] + Acetate [cytosol]. Na+/Acetate symport (periplasm), encoded by lcl_NC_006958_1_prot_WP_011013917_1_810.
- 3 NADPH + 5 H+ + Sulfite -> Hydrogen sulfide + 3 H2O + 3 NADP+ in the cytosol. SULRi, no gene assigned.
- Hydrogen sulfide + O Acetyl L homoserine -> Acetate + H+ + L-Homocysteine in the cytosol. O acetylhomoserine  thiol  lyase (EC 2.5.1.49), no gene assigned.
- Hydrogen sulfide [extracellular space] <-> Hydrogen sulfide [cytosol]. H2St, spontaneous (no gene).
- L-Homoserine + Succinyl-CoA -> O-Succinyl-L-homoserine + CoA in the cytosol. Homoserine O-succinyltransferase (EC 2.3.1.46), no gene assigned.
- L-Malate [extracellular space] + 2-Oxoglutarate [cytosol] <-> L-Malate [cytosol] + 2-Oxoglutarate [extracellular space]. Alpha ketoglutaratemalate transporter, encoded by lcl_NC_006958_1_prot_WP_011014842_1_1941.
- H+ [extracellular space] + 2-Oxoglutarate [extracellular space] <-> 2-Oxoglutarate [cytosol] + H+ [cytosol]. 2 oxoglutarate reversible transport via symport, encoded by lcl_NC_006958_1_prot_WP_003857230_1_111.
- H+ + 2-Oxoglutarate -> CO2 + Succinic semialdehyde in the cytosol. 2 oxoglutarate decarboxylase (EC 4.1.1.71), encoded by lcl_NC_006958_1_prot_WP_011014138_1_1096.
- 2-Oxoglutarate + L-Phenylalanine <-> L-Glutamate + Phenylpyruvate in the cytosol. Phenylalanine transaminase (EC 2.6.1.1, 2.6.1.57, 2.6.1.5, 2.6.1.9), encoded by lcl_NC_006958_1_prot_WP_011014123_1_1070.
- L-Glutamate [extracellular space] + H+ [extracellular space] <-> L-Glutamate [cytosol] + H+ [cytosol]. L glutamate transport via proton symport  reversible, encoded by lcl_NC_006958_1_prot_WP_011015206_1_2431.
- H+ [periplasm] + L-Glutamate [periplasm] <-> L-Glutamate [cytosol] + H+ [cytosol]. L-glutamate transport via proton symport, reversible (periplasm), encoded by lcl_NC_006958_1_prot_WP_004567745_1_2201 or lcl_NC_006958_1_prot_WP_011015206_1_2431.
- L-Tyrosine + 2-Oxoglutarate <-> L-Glutamate + 3-(4-Hydroxyphenyl)pyruvate in the cytosol. Tyrosine transaminase (EC 2.6.1.1, 2.6.1.5, 2.6.1.9, 2.6.1.57), encoded by lcl_NC_006958_1_prot_WP_011014123_1_1070.
- L-Malate + NAD+ -> NADH + Pyruvate + CO2 in the cytosol. Malic enzyme (NAD) (EC 1.1.1.39, 1.1.1.38), encoded by lcl_NC_006958_1_prot_WP_011015562_1_2875.
- Pyruvate [periplasm] + H+ [periplasm] <-> Pyruvate [cytosol] + H+ [cytosol]. Pyruvate reversible transport via proton symport (periplasm), encoded by lcl_NC_006958_1_prot_WP_011013917_1_810.
- L-Malate + NADP+ -> Pyruvate + CO2 + NADPH in the cytosol. Malic enzyme (NADP) (EC 1.1.1.40), encoded by lcl_NC_006958_1_prot_WP_011015562_1_2875.
- H2O + 2-Methyl-4-amino-5-hydroxymethylpyrimidine diphosphate -> 4-Amino-2-methyl-5-phosphomethylpyrimidine + H+ + Phosphate in the cytosol. 2-Methyl-4-amino-5-hydroxymethylpyrimidine diphosphatase, encoded by lcl_NC_006958_1_prot_WP_003855288_1_2949 or lcl_NC_006958_1_prot_WP_011015468_1_2761.
- 2-Phosphoglycolate [extracellular space] + H+ [extracellular space] <-> 2-Phosphoglycolate [cytosol] + H+ [cytosol]. 2 Phosphoglycolate transport inout via proton symport, no gene assigned.
- 3-Methylbutanoic acid [extracellular space] <-> 3-Methylbutanoic acid [periplasm]. 3-methylbutanoic acid transport via diffusion (extracellular to periplasm), no gene assigned.
- H+ [periplasm] + 3-Methylbutanoic acid [periplasm] -> 3-Methylbutanoic acid [cytosol] + H+ [cytosol]. H+/Isovalerate symport (periplasm), encoded by lcl_NC_006958_1_prot_WP_011013917_1_810.
- Sodium [periplasm] + 3-Methylbutanoic acid [periplasm] -> Sodium [cytosol] + 3-Methylbutanoic acid [cytosol]. Na+/Isovalerate symport (periplasm), encoded by lcl_NC_006958_1_prot_WP_011013917_1_810.
- L-alanine-D-glutamate-meso-2,6-diaminoheptanedioate [extracellular space] <-> L-alanine-D-glutamate-meso-2,6-diaminoheptanedioate [periplasm]. LalaDgluMdap (tripeptide) transport via diffusion (extracellular to periplasm), no gene assigned.
- L-alanine-D-glutamate-meso-2,6-diaminoheptanedioate-D-alanine [extracellular space] <-> L-alanine-D-glutamate-meso-2,6-diaminoheptanedioate-D-alanine [periplasm]. LalaDgluMdapDala (pentapeptide) transport via diffusion (extracellular to periplasm), no gene assigned.
- 5-Dehydro-D-gluconate [extracellular space] <-> 5-Dehydro-D-gluconate [periplasm]. 5-Dehydro-D-gluconate transport via diffusion (extracellular to periplasm), no gene assigned.
- H+ [periplasm] + 5-Dehydro-D-gluconate [periplasm] <-> H+ [cytosol] + 5-Dehydro-D-gluconate [cytosol]. 5-Dehydro-D-gluconate transport via proton symport, reversible (periplasm), encoded by lcl_NC_006958_1_prot_WP_011015481_1_2778.
- 5-Methylthio-D-ribose [extracellular space] + H+ [extracellular space] <-> H+ [cytosol] + 5-Methylthio-D-ribose [cytosol]. 5 Methylthio D ribose transport inout via proton symport, no gene assigned.
- L Arabinitol [extracellular space] <-> L Arabinitol [cytosol]. L arabinitol transport via passive diffusion, no gene assigned.
- H+ + L-Arabinose + NADPH <-> L Arabinitol + NADP+ in the cytosol. Arabinose reductase (EC 1.1.1.2, 1.1.1.21), encoded by lcl_NC_006958_1_prot_WP_011014301_1_1315.
- 4-Aminobutanoate [extracellular space] + H+ [extracellular space] <-> H+ [cytosol] + 4-Aminobutanoate [cytosol]. 4 aminobutyrate reversible transport in via proton symport, encoded by lcl_NC_006958_1_prot_WP_011014125_1_1074.
- N-Acetyl-D-mannosamine [extracellular space] + Phosphoenolpyruvate [cytosol] -> Pyruvate [cytosol] + N-Acetyl-D-mannosamine 6-phosphate [cytosol]. N-acetyl-D-mannosamine transport via PTS, no gene assigned.
- H2O + N2-Acetyl-L-ornithine -> Acetate + Ornithine in the cytosol. Acetylornithine deacetylase (EC 3.5.1.14, 3.5.1.16), encoded by lcl_NC_006958_1_prot_WP_011015336_1_2602.
- Ornithine [cytosol] + L-Arginine [periplasm] <-> Ornithine [periplasm] + L-Arginine [cytosol]. Arginine/ornithine antiporter (periplasm), encoded by lcl_NC_006958_1_prot_WP_011014015_1_941.
- L-Arginine [cytosol] + H+ [periplasm] -> L-Arginine [periplasm] + H+ [cytosol]. L-arginine transport out via proton antiport (cytoplasm to periplasm), encoded by lcl_NC_006958_1_prot_WP_003854734_1_1226.
- ATP [cytosol] + L-Arginine [periplasm] + H2O [cytosol] -> L-Arginine [cytosol] + H+ [cytosol] + ADP [cytosol] + Phosphate [cytosol]. L-arginine transport via ABC system (periplasm) (EC 3.6.3.21), encoded by lcl_NC_006958_1_prot_WP_003857536_1_1910 or lcl_NC_006958_1_prot_WP_003858826_1_1288 or lcl_NC_006958_1_prot_WP_011014778_1_1849 or lcl_NC_006958_1_prot_WP_011015128_1_2324 or (lcl_NC_006958_1_prot_WP_003858824_1_1289 and lcl_NC_006958_1_prot_WP_003858826_1_1288).
- ATP [cytosol] + Ornithine [periplasm] + H2O [cytosol] -> Ornithine [cytosol] + Phosphate [cytosol] + H+ [cytosol] + ADP [cytosol]. Ornithine transport via ABC system (periplasm) (EC 3.6.3.21), encoded by lcl_NC_006958_1_prot_WP_003858826_1_1288 or (lcl_NC_006958_1_prot_WP_003858824_1_1289 and lcl_NC_006958_1_prot_WP_003858826_1_1288).
- Adenosine + H2O + H+ -> Ammonium + Inosine in the cytosol. Adenosine deaminase (EC 3.5.4.4), no gene assigned.
- Adenine [extracellular space] <-> Adenine [periplasm]. Adenine transport via diffusion (extracellular to periplasm), no gene assigned.
- S-Adenosyl-L-methionine + H+ -> CO2 + S-Adenosylmethioninamine in the cytosol. Adenosylmethionine decarboxylase (EC 4.1.1.50), no gene assigned.
- ATP -> Diphosphate + CAMP in the cytosol. Adenylate cyclase (EC 4.6.1.1), encoded by lcl_NC_006958_1_prot_WP_003856253_1_1400 or lcl_NC_006958_1_prot_WP_020948500_1_308.
- H2O + CAMP -> AMP + H+ in the cytosol. 3',5'-cyclic-nucleotide phosphodiesterase (EC 3.1.4.17, 3.1.4.53), no gene assigned.
- ATP + Adenosine -> AMP + H+ + ADP in the cytosol. Adenosine kinase (EC 2.7.1.20, 2.7.1.74), no gene assigned.
- Cis-octadec-11-enoyl-[acyl-carrier protein] (n-C18:1) + 1-octadec-11-enoyl-sn-glycerol 3-phosphate -> 1,2-dioctadec-11-enoyl-sn-glycerol 3-phosphate + Acyl carrier protein in the cytosol. 1-octadec-7-enoyl-sn-glycerol 3-phosphate O-acyltransferase (n-C18:1) (EC 2.3.1.51), no gene assigned.
- ATP [cytosol] + 1,2-dioctadec-11-enoyl-sn-glycerol 3-phosphate [cytosol] + H2O [cytosol] -> 1,2-dioctadec-11-enoyl-sn-glycerol 3-phosphate [periplasm] + H+ [cytosol] + ADP [cytosol] + Phosphate [cytosol]. Phosphatidate transport via ABC system (n-C18:1, periplasm), encoded by lcl_NC_006958_1_prot_WP_011014011_1_937 or lcl_NC_006958_1_prot_WP_011014362_1_1393 or lcl_NC_006958_1_prot_WP_011015020_1_2182.
- H2O + 1,2-dioctadec-11-enoyl-sn-glycerol 3-phosphate -> 1,2-Diacyl-sn-glycerol (dioctadec-11-enoyl, n-C18:1) + Phosphate in the periplasm. Phosphatidate phosphatase (periplasmic, n-C18:1), no gene assigned.
- 1,2-Diacyl-sn-glycerol (dioctadec-11-enoyl, n-C18:1) [periplasm] -> 1,2-Diacyl-sn-glycerol (dioctadec-11-enoyl, n-C18:1) [cytosol]. 1,2 diacylglycerol transport via flipping (periplasm to cytoplasm, n-C18:1), no gene assigned.
- 1,2-Diacyl-sn-glycerol (dioctadec-11-enoyl, n-C18:1) + ATP -> H+ + 1,2-dioctadec-11-enoyl-sn-glycerol 3-phosphate + ADP in the cytosol. Diacylglycerol kinase (n-C18:1), encoded by lcl_NC_006958_1_prot_WP_011015227_1_2457.
- H2O + 1,2-dioctadec-11-enoyl-sn-glycerol 3-phosphate -> 1-octadec-11-enoyl-sn-glycerol 3-phosphate + H+ + Octadecenoate (n-C18:1) in the periplasm. Phospholipase A2 (phosphatidate, n-C18:1) (periplasm), no gene assigned.
- H2O + 1-octadec-11-enoyl-sn-glycerol 3-phosphate -> Glycerol 3-phosphate + H+ + Octadecenoate (n-C18:1) in the periplasm. Lysophospholipase L1 (2-acylglycerophosphotidate, n-C18:1) (periplasm), no gene assigned.
- ATP [cytosol] + H+ [periplasm] + Octadecenoate (n-C18:1) [periplasm] + CoA [cytosol] -> Octadecenoyl-CoA (n-C18:1CoA) [cytosol] + AMP [cytosol] + H+ [cytosol] + Diphosphate [cytosol]. Fatty-acid-CoA ligase (octadecenoate transport via vectoral Co-A coupling), encoded by lcl_NC_006958_1_prot_WP_011013532_1_281 or lcl_NC_006958_1_prot_WP_011265702_1_1162.
- Octadecenoyl-CoA (n-C18:1CoA) + H2O -> Octadecenoate (n-C18:1) + H+ + CoA in the cytosol. Fatty-acid-CoA thioesterase (octadecenoate), no gene assigned.
- 8 NAD+ + ATP + Octadecenoate (n-C18:1) + 9 CoA + 8 H2O + 7 FAD -> AMP + 8 H+ + 9 Acetyl-CoA + Diphosphate + 8 NADH + 7 FADH2 in the cytosol. FAO10, no gene assigned.
- Acetyl-CoA + 16 NADPH + 8 Malonyl-CoA + 23 H+ -> 8 CO2 + Octadecanoate (n-C18:0) + 9 CoA + 16 NADP+ + 7 H2O in the cytosol. B-ketoacyl synthetase (octadecanoate) (EC 2.3.1.41), encoded by lcl_NC_006958_1_prot_WP_011013534_1_283.
- Octadecanoate (n-C18:0) + ATP + 2-Acyl-sn-glycero-3-phosphoethanolamine (n-C18:0) -> Phosphatidylethanolamine (dioctadecanoyl, n-C18:0) + Diphosphate + AMP in the cytosol. 2-acyl-glycerophospho-ethanolamine acyltransferase (n-C18:0) (EC 2.3.1.40), no gene assigned.
- ATP [cytosol] + Phosphatidylethanolamine (dioctadecanoyl, n-C18:0) [cytosol] + H2O [cytosol] -> Phosphatidylethanolamine (dioctadecanoyl, n-C18:0) [periplasm] + Phosphate [cytosol] + H+ [cytosol] + ADP [cytosol]. Phosphatidylethanolamine transport via ABC system (n-C18:0, periplasm), encoded by lcl_NC_006958_1_prot_WP_011014011_1_937 or lcl_NC_006958_1_prot_WP_011014362_1_1393 or lcl_NC_006958_1_prot_WP_011015020_1_2182.
- H2O + Phosphatidylethanolamine (dioctadecanoyl, n-C18:0) -> H+ + Octadecanoate (n-C18:0) + 2-Acyl-sn-glycero-3-phosphoethanolamine (n-C18:0) in the periplasm. Phospholipase A1 (phosphatidylethanolamine, n-C18:0) (periplasm) (EC 3.1.1.32), no gene assigned.
- 2-Acyl-sn-glycero-3-phosphoethanolamine (n-C18:0) [periplasm] -> 2-Acyl-sn-glycero-3-phosphoethanolamine (n-C18:0) [cytosol]. 2-Acyl-sn-glycero-3-phosphoethanolamine (n-C18:0) transporter via facilitated diffusion (periplasm), no gene assigned.
- ATP [cytosol] + H+ [periplasm] + CoA [cytosol] + Octadecanoate (n-C18:0) [periplasm] -> AMP [cytosol] + H+ [cytosol] + Stearoyl-CoA (n-C18:0CoA) [cytosol] + Diphosphate [cytosol]. Fatty-acid-CoA ligase (octadecanoate transport via vectoral Co-A coupling), encoded by lcl_NC_006958_1_prot_WP_011013532_1_281 or lcl_NC_006958_1_prot_WP_011265702_1_1162.
- H2O + Stearoyl-CoA (n-C18:0CoA) -> Octadecanoate (n-C18:0) + H+ + CoA in the cytosol. Fatty-acid-CoA thioesterase (octadecanoate) (EC 3.1.2.2), no gene assigned.
- 8 NAD+ + ATP + 9 CoA + Octadecanoate (n-C18:0) + 8 H2O + 8 FAD -> 8 NADH + AMP + 8 H+ + 8 FADH2 + Diphosphate + 9 Acetyl-CoA in the cytosol. Fatty acid oxidation (octadecanoate), no gene assigned.
- Acetyl-CoA + 15 NADPH + 8 Malonyl-CoA + 22 H+ -> Octadecenoate (n-C18:1) + 7 H2O + 8 CO2 + 9 CoA + 15 NADP+ in the cytosol. B-ketoacyl synthetase (n-C18:1), encoded by lcl_NC_006958_1_prot_WP_011013534_1_283.
- Acetyl-CoA + 17 H+ + 12 NADPH + 6 Malonyl-CoA -> 6 CO2 + 7 CoA + Tetradecanoate (n-C14:0) + 12 NADP+ + 5 H2O in the cytosol. B-ketoacyl synthetase (n-C14:0) (EC 2.3.1.41), encoded by lcl_NC_006958_1_prot_WP_011013534_1_283.
- Acetyl-CoA + 7 Malonyl-CoA + 19 H+ + 13 NADPH -> 7 CO2 + 6 H2O + Hexadecenoate (n-C16:1) + 8 CoA + 13 NADP+ in the cytosol. B-ketoacyl synthetase (n-C16:1), encoded by lcl_NC_006958_1_prot_WP_011013534_1_283.
- ATP + 2-Acyl-sn-glycero-3-phosphoethanolamine (n-C16:1) + Hexadecenoate (n-C16:1) -> Phosphatidylethanolamine (dihexadec-9enoyl, n-C16:1) + Diphosphate + AMP in the cytosol. 2-acyl-glycerophospho-ethanolamine acyltransferase (n-C16:1), no gene assigned.
- ATP [cytosol] + Phosphatidylethanolamine (dihexadec-9enoyl, n-C16:1) [cytosol] + H2O [cytosol] -> H+ [cytosol] + ADP [cytosol] + Phosphate [cytosol] + Phosphatidylethanolamine (dihexadec-9enoyl, n-C16:1) [periplasm]. Phosphatidylethanolamine transport via ABC system (n-C16:1, periplasm), encoded by lcl_NC_006958_1_prot_WP_011014011_1_937 or lcl_NC_006958_1_prot_WP_011014362_1_1393 or lcl_NC_006958_1_prot_WP_011015020_1_2182.
- H2O + Phosphatidylethanolamine (dihexadec-9enoyl, n-C16:1) -> Hexadecenoate (n-C16:1) + 2-Acyl-sn-glycero-3-phosphoethanolamine (n-C16:1) + H+ in the periplasm. Phospholipase A1 (phosphatidylethanolamine, n-C16:1) (periplasm), no gene assigned.
- 2-Acyl-sn-glycero-3-phosphoethanolamine (n-C16:1) [periplasm] -> 2-Acyl-sn-glycero-3-phosphoethanolamine (n-C16:1) [cytosol]. 2-Acyl-sn-glycero-3-phosphoethanolamine (n-C16:1) transporter via facilitated diffusion (periplasm), no gene assigned.
- ATP [cytosol] + H+ [periplasm] + CoA [cytosol] + Hexadecenoate (n-C16:1) [periplasm] -> AMP [cytosol] + H+ [cytosol] + Diphosphate [cytosol] + Hexadecenoyl-CoA (n-C16:1CoA) [cytosol]. Fatty-acid-CoA ligase (hexadecenoate transport via vectoral Co-A coupling), encoded by lcl_NC_006958_1_prot_WP_011013532_1_281 or lcl_NC_006958_1_prot_WP_011265702_1_1162.